Regulated entity: CLOCK/BMAL2
Type: complex
Organism: Homo sapiens
Identifier: SIGNOR-C196
Members: CLOCK, ARNTL2

Curated causal relations that act on it:
ARNTL2 (Basic helix-loop-helix ARNT-like protein 2) is a component of CLOCK/BMAL2 (complex).
  Evidence (PMID 19605937): Like BMAL1, its paralog BMAL2 dimerizes with CLOCK to activate the E-box-dependent transcription

CLOCK (Circadian locomoter output cycles protein kaput) is a component of CLOCK/BMAL2 (complex).
  Evidence (PMID 19605937): Like BMAL1, its paralog BMAL2 dimerizes with CLOCK to activate the E-box-dependent transcription